Pathway figure: Quinolizidine alkaloid biosynthetic pathway: all QAs are derived from lysine
Paper: Quinolizidine Alkaloid Biosynthesis in Lupins and Prospects for Grain Quality Improvement. Karen M. Frick, et al. Front Plant Sci. 2017;8:87. PMC5281559, F1
Text mining of the figure suggests these Homo sapiens genes: ODC1, SLC25A21, NOTCH2, MTRNR2L2, LIX1, ECT, HTL, HNMT

Caption: Quinolizidine alkaloid biosynthetic pathway: all QAs are derived from lysine. Enzymes involved in the pathway are L/ODC, copper amine oxidase (CuAO), and two acyltransferases (ECT/EFT-LCT/LFT and HMT/HLT). Dotted lines represent uncharacterized enzyme reactions (adapted from ).
